Relations of Homo sapiens RGPD5 in PhosphoSitePlus, through Pathway Commons

RGPD5 has its phosphorylation controlled by CDK1 [PMID 18234856, 18452278, 18669648, 19276368, 19664995, 19690332 and 7 more].